MNXR164750: reaction in the MetaNetX namespace

Reaction: NADH + H(+) + O2 + (2S)-hydroxy-all-trans-beta-carotene = (2S,2'S)-dihydroxy-all-trans-beta-carotene + NAD(+) + H2O
Mass and charge balanced.
Compounds:
- NADH (MNXM10; chebi:57945), C21H27N7O14P2, charge -2, SMILES NC(=O)C1=CN([C@@H]2O[C@H](COP(=O)([O-])OP(=O)([O-])OC[C@H]3O[C@@H](N4C=NC5=C4N=CN=C5N)[C@H](O)[C@@H]3O)[C@@H](O)[C@H]2O)C=CC1
- H(+) (MNXM1; mnx:PROTON), H, charge 1, SMILES [H+]
- O2 (MNXM735438; chebi:15379), O2, charge 0, SMILES O=O
- (2S)-hydroxy-all-trans-beta-carotene (MNXM819330; metacycM:CPD-21987), C40H56O, charge 0, SMILES CC1=C(/C=C/C(C)=C/C=C/C(C)=C/C=C/C=C(C)/C=C/C=C(C)/C=C/C2=C(C)CC[C@H](O)C2(C)C)C(C)(C)CCC1
- (2S,2'S)-dihydroxy-all-trans-beta-carotene (MNXM114572; metacycM:CPD-15034), C40H56O2, charge 0, SMILES CC1=C(/C=C/C(C)=C/C=C/C(C)=C/C=C/C=C(C)/C=C/C=C(C)/C=C/C2=C(C)CC[C@H](O)C2(C)C)C(C)(C)[C@@H](O)CC1
- NAD(+) (MNXM8; chebi:57540), C21H26N7O14P2, charge -1, SMILES NC(=O)C1=CC=C[N+]([C@@H]2O[C@H](COP(=O)([O-])OP(=O)([O-])OC[C@H]3O[C@@H](N4C=NC5=C4N=CN=C5N)[C@H](O)[C@@H]3O)[C@@H](O)[C@H]2O)=C1
- H2O (WATER; mnx:WATER), H2O, charge 0, SMILES [H]O[H]

The same reaction in each source database:
- MetaCyc RXN-20331: (2S)-hydroxy-all-trans-beta-carotene + dioxygen + NADH + H+ => (2S,2'S)-dihydroxy-all-trans-beta-carotene + NAD+ + H2O
